Protein: ACAT1 (acetyl-CoA acetyltransferase 1)
Species: Homo sapiens
Database: PhosphoSitePlus regulatory sites
Protein type: ACETYLTRANSFERASE; Acetyltransferase; Amino Acid Metabolism - lysine degradation; Amino Acid Metabolism - tryptophan; Amino Acid Metabolism - valine, leucine and isoleucine degradation; Carbohydrate Metabolism - butanoate; Carbohydrate Metabolism - propanoate; Carbohydrate Metabolism - pyruvate; EC 2.3.1.9; Lipid Metabolism - fatty acid; Lipid Metabolism - synthesis and degradation of ketone bodies; Mitochondrial; Secondary Metabolites Metabolism - terpenoid backbone biosynthesis
UniProt: P24752

Modified sites with a known effect (1):
- Y407 phosphorylation: HALKQGEyGLASICN | domain Thiolase_C | function: activity, induced; protein stabilization; protein conformation | process: carcinogenesis, induced; cell growth, induced | note: tetramer accumulation | PMID 27867011
